Candidate Homo sapiens genes, from OCR of the figure and alias matching: ESD, NCKIPSD, AHI1, CYP2B6, CAT, CRAT, GLYAT, C3, NDUFAB1, CPAT1

Caption: Biosynthetic gene cluster of nyuzenamides D (1) and E (2). (A) Gene organization of the nyu BGC. (B) Schematic representation of biosynthesis of nyuzenamide C by subsp. hygroscopicus DSM 40578. C, condensation domain; A, adenylation domain; T, peptide-carrier protein; E, epimerase; TE, thioesterase. (C) Proposed biosynthetic pathway for the 2-(1,2-dihydroxypropyl) cinnamic acid acyl chain; structures a–e corresponding to the cinnamoyl moieties of nyuzenamides A–E
Paper: Discovery and Biosynthesis
of Nyuzenamides D and E
by Genome Mining in . Kah Yean Lum, et al. ACS Omega. 2025 Jun 23;10(25). PMC12224093, F6
Pathway figure: Biosynthetic gene cluster of nyuzenamides D (1) and E (2)
